# IL26
Organism: Homo sapiens
Identifier: Q9NPH9
Protein name: Interleukin-26

Regulation collected from pathway and interaction resources:
FOXP3 (Forkhead box protein P3) regulates transcription of IL26 [HTRIdb; PMID 20554955]

Intercellular roles and location: extracellular, intracellular, ligand, secreted
SignaLink pathways: JAK/STAT